Cyp4f14, cytochrome P450, family 4, subfamily f, polypeptide 14 (Mus musculus)

Lipid-related gene in the LIPID MAPS Proteome Database (LMP000255). Gene ID 64385. UniProt Q9EP75.

Synonyms: 1300014O15Rik; cyp4f-14
Alternate names: leukotriene-B4 omega-hydroxylase 3; cytochrome P450 4F14; cytochrome P450-LTB-omega; leukotriene-B4 20-monooxygenase 3; cytochrome P450, subfamily IVF, polypeptide 14 (leukotriene B4 omega hydroxylase)
Map Location: 17 B1 17
EC Number: 1.14.13.30
Catalytic Activity: (6Z,8E,10E,14Z)-(5S,12R)-5,12-dihydroxyicosa- 6,8,10,14-tetraenoate + NADPH + O(2) = (6Z,8E,10E,14Z)-(5S,12R)- 5,12,20-trihydroxyicosa-6,8,10,14-tetraenoate + NADP(+) + H(2)O.
Cofactor: Name=heme; Xref=ChEBI:CHEBI:30413; Evidence={ECO:0000250 UniProtKB:P51869};
Function: Cytochromes P450 are a group of heme-thiolate monooxygenases. This enzyme requires molecular oxygen and NADPH for the omega-hydroxylation of LTB4 (By similarity). {ECO:0000250}.
Pathway: Lipid metabolism; leukotriene B4 degradation.
Similarity: Belongs to the cytochrome P450 family. {ECO:0000305}.
Subcellular Location: Endoplasmic reticulum membrane {ECO:0000250}; Peripheral membrane protein {ECO:0000250}. Microsome membrane {ECO:0000250}; Peripheral membrane protein {ECO:0000250}.
KEGG pathways: Arachidonic acid metabolism
Reactome pathways: Miscellaneous substrates; Synthesis of (16-20)-hydroxyeicosatetraenoic acids (HETE); Synthesis of Leukotrienes (LT) and Eoxins (EX)
GO function: alpha-tocopherol omega-hydroxylase activity (IEA); heme binding (IEA); iron ion binding (IEA); leukotriene-B4 20-monooxygenase activity (IEA)
GO component: endoplasmic reticulum (IEA); membrane (IEA)
Domains: Cytochrome P450; Cytochrome P450, E-class, group I; Cytochrome P450, conserved site